Equation: resorcinol + NADH + O2 + H(+) = benzene-1,2,4-triol + NAD(+) + H2O
Left side:
- resorcinol: CHEBI:27810; formula C6H6O2, charge 0; SMILES Oc1cccc(O)c1
- NADH [NADH(2−)]: CHEBI:57945; formula C21H27N7O14P2, charge -2; SMILES NC(=O)C1=CN([C@@H]2O[C@H](COP(=O)([O-])OP(=O)([O-])OC[C@H]3O[C@@H](n4cnc5c(N)ncnc54)[C@H](O)[C@@H]3O)[C@@H](O)[C@H]2O)C=CC1
- O2 [dioxygen]: CHEBI:15379; formula O2, charge 0; SMILES O=O
- H(+) [hydron]: CHEBI:15378; formula H, charge 1; SMILES [H+]
Right side:
- benzene-1,2,4-triol: CHEBI:16971; formula C6H6O3, charge 0; SMILES Oc1ccc(O)c(O)c1
- NAD(+) [NAD(1−)]: CHEBI:57540; formula C21H26N7O14P2, charge -1; SMILES NC(=O)c1ccc[n+]([C@@H]2O[C@H](COP(=O)([O-])OP(=O)([O-])OC[C@H]3O[C@@H](n4cnc5c(N)ncnc54)[C@H](O)[C@@H]3O)[C@@H](O)[C@H]2O)c1
- H2O [water]: CHEBI:15377; formula H2O, charge 0; SMILES O
Reaction SMILES (left to right): OC1=CC=CC(O)=C1.NC(=O)C1=CN([C@@H]2O[C@H](COP(=O)([O-])OP(=O)([O-])OC[C@H]3O[C@@H](N4C=NC5=C4N=CN=C5N)[C@H](O)[C@@H]3O)[C@@H](O)[C@H]2O)C=CC1.O=O.[H+]>>OC1=CC(O)=C(O)C=C1.NC(=O)C1=CC=C[N+]([C@@H]2O[C@H](COP(=O)([O-])OP(=O)([O-])OC[C@H]3O[C@@H](N4C=NC5=C4N=CN=C5N)[C@H](O)[C@@H]3O)[C@@H](O)[C@H]2O)=C1.[H]O[H]
Status: approved, chemically balanced.

Enzymes curated in Swiss-Prot (1 proteins, 1 organisms):
- Rhodococcus jostii (strain RHA1): tsdB (Q0SFL5; physiological direction left-to-right; curator inference; PMID:26319878)

Literature: PMID:26319878

Enzyme classification: EC 1.14.13.220, resorcinol 4-hydroxylase (NADH)
Cross-references: MetaCyc RXN-17558; KEGG R11347
Rhea entry RHEA:49684.
